Olfr974 (MGI:MGI:3030808)
Organism: Mus musculus
Type: Gene Ontology causal activity model

Annotated activities:
- Or8d6 acts causally upstream of or within G protein-coupled receptor signaling pathway [sequence alignment: PMID 14611657]
- Or8d6 acts causally upstream of or within sensory perception of smell [sequence alignment: PMID 14611657]
- Or8d6 has olfactory receptor activity [sequence alignment: PMID 14611657]
Other statements:
- Or8d6 (located in membrane) [sequence alignment: PMID 14611657]